# large subunit ribosomal protein L36
KEGG ortholog K02919
Symbol: RP-L36, MRPL36, rpmJ

[Pathways]
- Ribosome (map03010)

[Functional classification]
- KEGG Orthology (KO) > Brite Hierarchies > Protein families: genetic information processing > Ribosome
- Ribosome > Ribosomal proteins > Mitochondria/ Chloroplast > Large subunit
- Ribosome > Ribosomal proteins > Bacteria > Large subunit
- Ribosomal proteins [br01610.html] > Ribosomal proteins in prokaryotes and eukaryotes

[Genes in model organisms]
- Homo sapiens (human): MRPL36
- Mus musculus (house mouse): Mrpl36
- Drosophila melanogaster (fruit fly): mRpL36
- Caenorhabditis elegans (nematode): mrpl-36
- Saccharomyces cerevisiae (budding yeast): RTC6
- Arabidopsis thaliana (thale cress): AT5G20180, rpl36
- Escherichia coli K-12 MG1655: rpmJ, ykgO
- Bacillus subtilis subsp. subtilis 168: rpmJ
- Rattus norvegicus (rat): Mrpl36
- Danio rerio (zebrafish): mrpl36
- Schizosaccharomyces pombe (fission yeast): rtc6
- Oryza sativa japonica (Japanese rice): rpl36, 4334544
- Mycobacterium tuberculosis H37Rv: rpmJ
- Pseudomonas aeruginosa PAO1: PA3600, rpmJ
- Synechocystis sp. PCC 6803: rpl36

[Cross-references]
- COG: COG0257
- GO: 0005762 0022625

[References]
- Arnold RJ and Reilly JP. Observation of Escherichia coli ribosomal proteins and their posttranslational modifications by mass spectrometry. Anal Biochem 269:105-12 (1999) doi:10.1006/abio.1998.3077
- Andrade MA et al. Characterization of new proteins found by analysis of short open reading frames from the full yeast genome. PMID:9392081
